SynGO synapse annotation of Chrm4
Organism: Rattus norvegicus
Type: Gene Ontology causal activity model
Rationale: Fig.7: "Electron micrographs demonstrating the subcellular localization of m4 receptor protein" - "F and G, Asymmetrical synapses between m4-labeled axon terminals (a) and unlabeled spine heads (s). Reaction product appears to coat the synaptic vesicles. H and I, Asymmetrical synapses between m4-labeled axon terminals (a) and m4-labeled dendritic spines (s)." - Based on the known transmembrane topology of the protein, the "integral component of ... membrane" term was chosen.. Experimental description: "Twelve young adult male Sprague-Dawley (Harlan) rats were deeply anesthetized ..."
Gene products: Chrm4

Annotated activities:
1. activity of Chrm4 [electron microscopy, immunodetection assay: PMID 8182478]
   occurs in: presynaptic membrane (part of glutamatergic synapse (part of striatum)) [PMID 8182478]